Enzymatic reactive oxygen species (ROS)-detoxifying mechanisms in plant chloroplasts are dependent on metal-based reactions
Copper and Iron Homeostasis in Plants: The Challenges of Oxidative Stress. Karl Ravet, et al. Antioxid Redox Signal. 2013 Sep 20;19(9):919-932. PMC3763233, F4

The enzymatic reactive oxygen species (ROS)-detoxifying mechanisms in plant chloroplasts are dependent on metal-based reactions. In plant chloroplasts, ROS homeostasis mainly relies on a core machinery in which metalloenzymes are pivotal (triangle). Fe- and Cu-dependent enzymes are depicted with black-lined symbols. The superoxide ion produced through the photosynthetic activity is converted into molecular oxygen and H2O2 by SODs. SODs found in plant chloroplasts are all dependent on Fe or Cu cofactors. H2O2 is then subsequently reduced to water (H2O). The enzyme APX requires AsA and generates monodehydroascorbate (MDA). The enzyme glutathione peroxidase (GPX) requires GSH and generates glutathione disulphide (GSSG). The Fe-dependent APX is thought to be the major pathway used by plants for H2O2 removal. The catabolism of H2O2 through these cycles is described as the ascorbate-glutathione cycle. The regeneration of the reducing power (AsA and GSH) is allowed by the cyclic transfer of reducing equivalents (peripheric cycles). Within the chloroplast, MDA can be directly reduced to AsA by the MDA reductase (MDAR). MDA (two molecules) can also be spontaneously converted into AsA and dehydroascorbate (DHA). DHA is then reduced to AsA by the action of the DHA reductase (DHAR), using GSH as the source of reducing equivalents. The GSSG produced by both pathways is further reduced back to GSH using the NADPH as an ultimate electron donor, a reaction catalyzed by the glutathione reductase (GR). Oxidized and reduced forms for each molecule are indicated.
